# Telmisartan and hydrochlorothiazide (JP18)
KEGG drug D09219
Also called: Micombi (TN)

Properties:
- Component: Telmisartan, Hydrochlorothiazide

Efficacy:
- Antihypertensive

Diseases:
- Hypertension

Metabolism:
- Enzyme: UGT

Interactions:
- Drug interaction

Class:
- Cardiovascular agent
- DG01925  Renin-angiotensin system inhibitor
- DG03231  Antihypertensive
- Metabolizing enzyme substrate
- DG02924  UGT substrate

Classification:
- Anatomical Therapeutic Chemical (ATC) classification > C CARDIOVASCULAR SYSTEM > C09 AGENTS ACTING ON THE RENIN-ANGIOTENSIN SYSTEM > C09D ANGIOTENSIN II RECEPTOR BLOCKERS (ARBs), COMBINATIONS > C09DA Angiotensin II receptor blockers (ARBs) and diuretics > C09DA07 Telmisartan and diuretics
- USP drug classification > Cardiovascular Agents > Cardiovascular Agents, Combinations > Hydrochlorothiazide/ Telmisartan
- Therapeutic category of drugs in Japan > 2  Agents affecting individual organs > 21  Cardiovascular agents > 214  Antihypertensives > 2149  Others
- Drug groups > Cardiovascular agent > DG01925  Renin-angiotensin system inhibitor
- Drug groups > Cardiovascular agent > DG03231  Antihypertensive
- Drug groups > Metabolizing enzyme substrate > DG02924  UGT substrate
- Drug classes > Cardiovascular agent > DG03231  Antihypertensive
- Drugs listed in the Japanese Pharmacopoeia > Chemicals
- New drug approvals in Europe [br08329.html] > European public assessment reports (EPAR) authorised medicine
- Drug metabolizing enzymes and transporters [br08309.html] > Drug metabolizing enzymes

Comment:
- Telmisartan is primarily metabolized by UDP-glucuronosyltransferase (UGT).
- Therapeutic category: 2149
- ATC code: C09DA07
- Product: D09219<JP/US>

Cross-references:
- PubChem: 96025899
